LI_NFYA5_DN
Arabidopsis thaliana, PlantGSEA

Lower expression with expression changes (pfp<0.05) in NFYA5 overexpression (Table S1 PubmedID:18682547)

Nuclear factor Y (NF-Y) is a ubiquitous transcription factor composed of three distinct subunits (NF-YA, NF-YB, and NF-YC).We found that the Arabidopsis thaliana NFYA5 transcript is strongly induced by drought stress in an abscisic acid (ABA)-dependent manner. Promoter:b-glucuronidase analyses showed that NFYA5 was highly expressed in vascular tissues and guard cells and that part of the induction by drought was transcriptional. NFYA5 contains a target site for miR169, which targets mRNAs for cleavage or translational repression. We found that iR169 was downregulated by drought stress through an ABA-dependent pathway. Analysis of the xpression of miR169 precursors showed that miR169a and miR169c were substantially downregulated by drought stress. Coexpression of miR169 and NFYA5 suggested that miR169a was more efficient than miR169c at repressing the NFYA5 mRNA level. nfya5 knockout plants and plants overexpressing miR169a showed enhanced leaf water loss and were more sensitive to drought stress than wild-type plants. By contrast, transgenic Arabidopsis plants overexpressing NFYA5 displayed reduced leaf water loss and were more resistant to drought stress than the wild type. Microarray analysis indicated that NFYA5 is crucial for the expression of a number of drought stress¨Cresponsive genes. Thus, NFYA5 is important for drought resistance, and its induction by drought stress occurs at both the transcriptional and posttranscriptional levels.

Authors: Liming Lai and Xijin Ge
Collection: Literature

Genes (108):
ADF8, AGP3, AIR1, ARGOS, ASPGB1, AT1G05240, AT1G05250, AT1G10770, AT1G13670, AT1G19530, AT1G29090, AT1G29500, AT1G51830, AT1G61590, AT2G01900, AT2G17880, AT2G29870, AT2G33815, AT2G37750, AT2G44380, AT2G45220, AT3G02610, AT3G02620, AT3G11370, AT3G13700,
AT3G15440, AT3G18170, AT3G45730, AT3G46270, AT3G49160, AT3G53250, AT4G01140, AT4G04990, AT4G14060, AT4G26010, AT4G30670, AT4G37220, AT4G39675, AT5G02540, AT5G02580, AT5G04960, AT5G10040, AT5G12050, AT5G19890, AT5G39520, AT5G43520, AT5G44260, AT5G47950, AT5G52050, AT5G57760,
AT5G58750, AT5G62860, ATL8, BGLU19, CIPK13, CIPK25, CLE2, CRA1, CRU3, CYS2, DELTA-VPE, DGR1, DR4, GIK, GL2, GLYI7, GSTF14, GulLO5, HB52, HRS1, IAA29, ICL, LAC7, LTI30, M17,
MAP18, MGL, MIOX4, MLP328, MLP329, MLP34, MOP10, NAC074, NAP, NIC3, NIP2;1, OCT2, PGL4, PGSIP7, PRA1.F4, PRB1, PRP3, PSK2, RCI3, RHS13, RHS19, SFH3, SNRK2-8, SPL3, SWEET2,
UCC1, UMAMIT17, WES1, XTH11, XTH12, XTH14, XTH15, ZAT6
